Sirtuins and B lymphocytes
Sirtuins in B lymphocytes metabolism and function. Bruno Ghirotto, et al. World J Exp Med. 2019 Jan 16;9(1):1-13. PMC6354076, F2

Sirtuins and B lymphocytes. B lymphocyte development begins in the fetal liver or bone marrow and continues in the periphery. B-1 and B-2 B lymphocytes differentiate into ASCs by distinct pathways. The origin of Breg cells is still not precise. Despite the role of SIRTs in healthy B lymphocytes have not been adequately investigated, some studies have described some functions in a disease context. SIRT1 and 2 inhibition are essential to treat CLL, although other studies show that SIRT1 is important at some point of ASCs differentiation. Moreover, since AMPK-mTORC1 axis regulates GC reactions and antibody production, it suggests that SIRT1 (or SIRT3/4) also coordinate this process. Glutaminolysis was shown to be an essential metabolic pathway to enhance proliferation of Burkitt lymphoma-derived B lymphocytes. Thus, SIRT3 and 4 might play roles in the pathogenesis by activating or inhibiting, respectively, the GDH activity. Additionally, HIF-1α was shown to be essential to IL-10-producing Bregs development, suggesting that SIRT1/3/6 are downregulated in these populations. The question marks indicate speculative roles of SIRTs. AMPK: AMP-activated protein kinase; ASCs: Antibody-secreting cells; B: B lymphocytes; BCR: B cell receptor; Breg: B regulatory lymphocytes; CLL: Chronic lymphocytic leukemia; CLP: Common lymphoid progenitor; FO B: Follicular B lymphocytes; GC: Germinal center; GDH: Glutamate dehydrogenase enzyme; HIF-1α: Hypoxia-inducible factor 1-alpha; HSC: Hematopoietic stem-cell; mTORC1: Target of rapamycin complex 1; MZ: Marginal zone; SIRTs: Sirtuins; T1/T2/T3: Transitional stages 1, 2 and 3, respectively, of B lymphocytes.

Possible Homo sapiens genes, matched automatically to the figure's text: BCR, SIRT3, SIRT4, SIRT1, SIRT6, PREB, GC, CD5, SIRT2
